Pathway figure: Hepatoprotective Effects of Ixeris chinensis on Nonalcoholic Fatty Liver Disease Induced by High-Fat Diet in Mice: An Integrated Gut Microbiota and Metabolomic Analysis
Paper: Hepatoprotective Effects of Ixeris chinensis on Nonalcoholic Fatty Liver Disease Induced by High-Fat Diet in Mice: An Integrated Gut Microbiota and Metabolomic Analysis. Wenjie Jin, et al. Molecules. 2022 May;27(10):3148. PMC9147883, F10

Caption: Bubble plot of KEGG pathway analysis.
